Gluconeogenesis in Lactobacillus delbrueckii subsp. bulgaricus (strain ATCC 11842 / DSM 20081 / BCRC 10696 / JCM 1002 / NBRC 13953 / NCIMB 11778 / NCTC 12712 / WDCM 00102 / Lb 14)

Class: Carbohydrate biosynthesis

Member: Glucose-6-phosphate isomerase, gene pgi (Ldb0692), UniProt Q1GAY0, EC 5.3.1.9
  alpha-D-glucose 6-phosphate = beta-D-fructose 6-phosphate [RHEA:11816]
  Location: Cytoplasm
  Function: Catalyzes the reversible isomerization of glucose-6-phosphate to fructose-6-phosphate.
  Evidence for the pathway: by sequence model
Member: Triosephosphate isomerase, gene tpiA (Ldb0637), UniProt Q1GB25, EC 5.3.1.1
  D-glyceraldehyde 3-phosphate = dihydroxyacetone phosphate [RHEA:18585]
  Location: Cytoplasm
  Evidence for the pathway: by sequence model
